Curated chemical-gene interactions, Comparative Toxicogenomics Database
Organism: Homo sapiens

The compound results in increased activity of protein:
- CASP8, CASP9 (PMID 35130734)
- CASP3 (PMID 24931875)
- NR1I2 (PMID 29933105)
- SIRT1 (PMID 17327447)

The compound results in decreased expression of protein:
- GPX4 (PMID 35130734)
- MMP9 (PMID 20696233)
- PTTG1 (PMID 24931875)

The compound affects the localization of protein:
- NFKB1, RELA (PMID 20696233)
- NFE2L2 (PMID 23318726)

The compound results in decreased phosphorylation of protein:
- AKT1 (PMID 20696233)
- MTOR (PMID 35130734)

The compound results in decreased expression of mRNA:
- MMP9, VEGFA (PMID 20696233)

The compound results in decreased activity of protein:
- DIO2 (PMID 17327447)

The compound results in increased lipidation of protein:
- MAP1LC3B (PMID 35130734)

The compound results in increased phosphorylation of protein:
- MAPK8 (PMID 35130734)

The compound results in increased cleavage of protein:
- PARP1 (PMID 24931875)

Interactions in context:
- Acetylcysteine inhibits the reaction [the compound results in decreased phosphorylation of AKT1 protein] (PMID 35130734)
- Acetylcysteine inhibits the reaction [the compound results in increased activity of CASP3 protein] (PMID 35130734)
- the compound affects the reaction [IL6 protein affects the expression of CDH1 protein] (PMID 35130734)
- the compound results in increased expression of and results in increased activity of HMOX1 protein (PMID 23318726)
- [the compound results in increased expression of HMOX1 protein] inhibits the reaction [Hydrogen Peroxide results in increased abundance of Reactive Oxygen Species] (PMID 23318726)
- [the compound results in increased expression of HMOX1 protein] which results in decreased susceptibility to Hydrogen Peroxide (PMID 23318726)
- pyrazolanthrone inhibits the reaction [the compound results in increased expression of HMOX1 protein] (PMID 23318726)
- [tin protoporphyrin IX results in decreased expression of and results in decreased activity of HMOX1 protein] inhibits the reaction [the compound inhibits the reaction [Hydrogen Peroxide results in increased abundance of Reactive Oxygen Species]] (PMID 23318726)
- the compound affects the reaction [IL6 protein affects the expression of MMP2 protein] (PMID 35130734)
- the compound affects the reaction [IL6 protein affects the expression of MMP9 protein] (PMID 35130734)
- the compound affects the reaction [IL6 protein affects the phosphorylation of STAT3 protein] (PMID 35130734)
- Acetylcysteine inhibits the reaction [the compound results in increased lipidation of MAP1LC3B protein] (PMID 35130734)
- MK 2206 promotes the reaction [the compound results in increased lipidation of MAP1LC3B protein] (PMID 35130734)
- pyrazolanthrone inhibits the reaction [the compound results in increased lipidation of MAP1LC3B protein] (PMID 35130734)
- Acetylcysteine inhibits the reaction [the compound results in increased phosphorylation of MAPK8 protein] (PMID 35130734)
- 2-(4-morpholinyl)-8-phenyl-4H-1-benzopyran-4-one promotes the reaction [the compound results in decreased expression of MMP9 protein] (PMID 20696233)
- benzyloxycarbonylleucyl-leucyl-leucine aldehyde promotes the reaction [the compound results in decreased expression of MMP9 protein] (PMID 20696233)
- Bortezomib promotes the reaction [the compound results in decreased expression of MMP9 protein] (PMID 20696233)
- the compound inhibits the reaction [TNF protein results in increased expression of MMP9 protein] (PMID 20696233)
- prolinedithiocarbamate promotes the reaction [the compound results in decreased expression of MMP9 protein] (PMID 20696233)
- Acetylcysteine inhibits the reaction [the compound results in decreased phosphorylation of MTOR protein] (PMID 35130734)
- PTTG1 protein results in decreased susceptibility to the compound (PMID 24931875)
- the compound inhibits the reaction [Tetradecanoylphorbol Acetate results in increased expression of TNF protein] (PMID 20696233)

Effects on cell and tissue processes:
- 3-methyladenine promotes the reaction [the compound results in increased apoptotic process], in Bone and Bones, Cell Line, Tumor (PMID 35130734)
- Acetylcysteine inhibits the reaction [the compound results in increased apoptotic process], in Bone and Bones, Cell Line, Tumor (PMID 35130734)
- benzyloxycarbonylvalyl-alanyl-aspartyl fluoromethyl ketone inhibits the reaction [the compound results in increased apoptotic process], in Bone and Bones, Cell Line, Tumor (PMID 35130734)
- the compound results in increased apoptotic process, in Colon, Cell Line, Tumor (PMID 24931875)
- the compound results in increased apoptotic process, in Bone and Bones, Cell Line, Tumor (PMID 35130734)
- MK 2206 promotes the reaction [the compound results in increased apoptotic process], in Bone and Bones, Cell Line, Tumor (PMID 35130734)
- pyrazolanthrone inhibits the reaction [the compound results in increased apoptotic process], in Bone and Bones, Cell Line, Tumor (PMID 35130734)
- [the compound results in increased autophagy] which results in increased autophagosome, in Bone and Bones, Cell Line, Tumor, Cytoplasm (PMID 35130734)
- the compound results in increased autophagosome assembly, in Bone and Bones, Cell Line, Tumor, Cytoplasm (PMID 35130734)
- the compound results in increased autophagy, in Bone and Bones, Cell Line, Tumor, Cytoplasm (PMID 35130734)
- the compound inhibits the reaction [IL6 protein results in increased cell chemotaxis], in Bone and Bones, Cell Line, Tumor (PMID 35130734)
- the compound results in decreased cell population proliferation, in Colon, Cell Line, Tumor (PMID 24931875)
- 3-methyladenine promotes the reaction [the compound results in decreased cellular metabolic process], in Bone and Bones, Cell Line, Tumor (PMID 35130734)
- Acetylcysteine inhibits the reaction [the compound results in decreased cellular metabolic process], in Bone and Bones, Cell Line, Tumor (PMID 35130734)
- the compound results in decreased cellular metabolic process, in Bone and Bones, Cell Line, Tumor (PMID 35130734)
- MK 2206 promotes the reaction [the compound results in decreased cellular metabolic process], in Bone and Bones, Cell Line, Tumor (PMID 35130734)
- pyrazolanthrone inhibits the reaction [the compound results in decreased cellular metabolic process], in Bone and Bones, Cell Line, Tumor (PMID 35130734)
- [the compound affects mitotic cell cycle process] which results in decreased G0 to G1 transition, in Bone and Bones, Cell Line, Tumor (PMID 35130734)
- Acetylcysteine inhibits the reaction [[the compound affects mitotic cell cycle process] which results in increased G2/M transition of mitotic cell cycle], in Bone and Bones, Cell Line, Tumor (PMID 35130734)
- [the compound affects mitotic cell cycle process] which results in increased G2/M transition of mitotic cell cycle, in Bone and Bones, Cell Line, Tumor (PMID 35130734)
- the compound affects glutathione metabolic process, in Bone and Bones, Cell Line, Tumor (PMID 35130734)
- [the compound affects glutathione metabolic process] which affects the abundance of Glutathione, in Bone and Bones, Cell Line, Tumor (PMID 35130734)
- the compound affects lipid catabolic process, in Bone and Bones, Cell Line, Tumor (PMID 35130734)
- [the compound affects lipid catabolic process] which results in increased abundance of Malondialdehyde, in Bone and Bones, Cell Line, Tumor (PMID 35130734)
- the compound results in increased mitochondrial depolarization, in Bone and Bones, Cell Line, Tumor, Mitochondria (PMID 35130734)
- the compound affects mitotic cell cycle process, in Bone and Bones, Cell Line, Tumor (PMID 35130734)
- [the compound affects mitotic cell cycle process] which results in decreased mitotic S phase, in Bone and Bones, Cell Line, Tumor (PMID 35130734)
- the compound results in increased negative regulation of mitotic cell cycle, in Colon, Cell Line, Tumor (PMID 24931875)
- the compound results in increased positive regulation of cell death, in HL-60 Cells (PMID 16158945)
- the compound results in increased positive regulation of cell death, in Mouth, Epithelial Cells, Cell Line, Tumor (PMID 16158945)
- the compound results in increased positive regulation of cell death, in Submandibular Gland, Cell Line, Tumor (PMID 16158945)
- the compound results in increased positive regulation of cell death, in Gingiva, Fibroblasts, Cells, Cultured (PMID 16158945)
- the compound results in increased positive regulation of cell death, in Dental Pulp, Cells, Cultured (PMID 16158945)
- the compound results in increased positive regulation of cell death, in Periodontal Ligament, Fibroblasts, Cells, Cultured (PMID 16158945)
- Acetylcysteine inhibits the reaction [[the compound affects reactive oxygen species metabolic process] which results in increased abundance of Reactive Oxygen Species], in Bone and Bones, Cell Line, Tumor, Intracellular Space (PMID 35130734)
- the compound affects reactive oxygen species metabolic process, in Bone and Bones, Cell Line, Tumor, Intracellular Space (PMID 35130734)
- [the compound affects reactive oxygen species metabolic process] which results in increased abundance of Reactive Oxygen Species, in Bone and Bones, Cell Line, Tumor, Intracellular Space (PMID 35130734)

Compound: butein (MeSH C040918)
